Organism: Triticum aestivum (Wheat)

Member: Cytochrome c oxidase subunit 1, gene COX1, UniProt P68539, EC 7.1.1.9
  4 Fe(II)-[cytochrome c] + O2 + 8 H(+)(in) => 4 Fe(III)-[cytochrome c] + 2 H2O + 4 H(+)(out) [RHEA:11436]
  Cofactors: heme, Cu cation
  Location: Mitochondrion inner membrane; Multi-pass membrane protein
  Function: Component of the cytochrome c oxidase, the last enzyme in the mitochondrial electron transport chain which drives oxidative phosphorylation. The respiratory chain contains 3 multisubunit complexes succinate dehydrogenase (complex II, CII), ubiquinol-cytochrome c oxidoreductase (cytochrome b-c1 complex, complex III, CIII) and cytochrome c oxidase (complex IV, CIV), that cooperate to transfer electrons derived from NADH and succinate to molecular oxygen, creating an electrochemical gradient over the inner membrane that drives transmembrane transport and the ATP synthase. Cytochrome c oxidase is the component of the respiratory chain that catalyzes the reduction of oxygen to water. Electrons originating from reduced cytochrome c in the intermembrane space (IMS) are transferred via the dinuclear copper A center (CU(A)) of subunit 2 and heme A of subunit 1 to the active site in subunit 1, a binuclear center (BNC) formed by heme A3 and copper B (CU(B)). The BNC reduces molecular oxygen to 2 water molecules using 4 electrons from cytochrome c in the IMS and 4 protons from the mitochondrial matrix.
  Evidence for the pathway: by similarity

Pathway: oxidative phosphorylation (energy metabolism) in Triticum aestivum (Wheat).
